MNXR106078: Resistance-Nodulation-Cell Division (RND)

Reaction: hydrogencarbonate [side 1] + Glutathionyl-leuc4 [side 1] + glycoursodeoxycholate [side 2] = hydrogencarbonate [side 2] + Glutathionyl-leuc4 [side 2] + glycoursodeoxycholate [side 1]
Mass and charge balanced. Transport between compartments.
Compounds:
- hydrogencarbonate (MNXM1094693; chebi:17544), CHO3, charge -1, SMILES [H]OC(=O)[O-]
- Glutathionyl-leuc4 (MNXM162246; biggM:HC02199)
- glycoursodeoxycholate (MNXM162410; chebi:132030), C26H42NO5, charge -1, SMILES C[C@H](CCC(=O)NCC(=O)[O-])[C@H]1CC[C@H]2[C@@H]3[C@@H](O)C[C@@H]4C[C@H](O)CC[C@]4(C)[C@H]3CC[C@]12C
EC numbers: 2.A.60.1.14

The same reaction in each source database:
- BiGG r2181 (Resistance-Nodulation-Cell Division (RND)): Bicarbonate [extracellular] + Glycoursodeoxycholate [cytosol] + Glutathionyl-leuc4 [extracellular] = Bicarbonate [cytosol] + Glycoursodeoxycholate [extracellular] + Glutathionyl-leuc4 [cytosol]
